Pathway: L-homocysteine biosynthesis
Organism: Brucella suis (strain ATCC 23445 / NCTC 10510)

Class: Amino-acid biosynthesis

Sub-pathway: L-homocysteine from S-adenosyl-L-homocysteine
Step 1 of 1: Adenosylhomocysteinase, gene ahcY (BSUIS_A1939), UniProt B0CJJ7, EC 3.13.2.1
  S-adenosyl-L-homocysteine + H2O = L-homocysteine + adenosine [RHEA:21708]
  Cofactors: NAD(+)
  Location: Cytoplasm
  Evidence for the pathway: by sequence model
